Text mining of the figure suggests these Homo sapiens genes: IFNG, IL1B, IL6, IL10

Caption: Exposure to risk factors causes acute mucosal inflammation primarily mediated by TH1 cells. With chronic exposure, inflammation shifts from a TH1 cell response to a TH2 cell response, which drives local inflammatory changes in the oesophageal epithelium establishing precursor lesions known as dysplasia. Transformation of dysplastic lesions to invasive carcinoma is driven by local and systemic factors. Locally, elaboration of TH2 cell-mediated inflammatory pathways culminates in recruitment of myeloid-derived suppressor cells (MDSCs), M2 macrophages and neutrophils leading to pro-survival pathway activation and mutation-inducing DNA damage. Obesity is considered a systemic carcinogenic factor which promotes pro-tumorigenic inflammation via release of growth factors such as leptin and cytokines including IL-6 and TNF-α from adipose tissue and macrophages, respectively.
Paper: The tumour immune microenvironment in oesophageal cancer. Maria Davern, et al. Br J Cancer. 2021 Aug 17;125(4):479-494. PMC8368180, F1
Pathway figure: Inflammation and the TME in oesophageal carcinogenesis
